Social behavior enabled by pccb Drer
Organism: Danio rerio
Type: Gene Ontology causal activity model

Activities:
1. activity of pccb [mutant phenotype: PMID 40640362]
   is causally upstream of or within locomotory exploration behavior [mutant phenotype: PMID 40640362]
2. activity of pccb [mutant phenotype: PMID 40640362]
   is causally upstream of or within aggressive behavior [mutant phenotype: PMID 40640362]
3. activity of pccb [mutant phenotype: PMID 40640362]
   is causally upstream of or within social behavior [mutant phenotype: PMID 40640362]

Gene products: pccb